References for The Plasmodium Basal Complex Transmembrane Protein (BTP) Family (TC 9.B.215)
============================================================

Kono, M., D. Heincke, L. Wilcke, T.W. Wong, C. Bruns, S. Herrmann, T. Spielmann, and T.W. Gilberger. (2016). Pellicle formation in the malaria parasite. J Cell Sci 129: 673-680.